# CceR (GapR) regulon

Organism: Rhodobacter sphaeroides 2.4.1
Source: RegPrecise 3
Regulator type: Transcription factor
Size: 19 genes in 8 operons
Method: comparative genomics reconstruction; positions are relative to the first gene's start codon

Regulated operons:
- zwf-pgl-pgi. Site: GGCCGTTAGCGCTAACAGGC at -38 (score 6). Genes: zwf (RSP_2734): Glucose-6-phosphate 1-dehydrogenase (EC 1.1.1.49); pgl (RSP_2735): 6-phosphogluconolactonase (EC 3.1.1.31), eukaryotic type; pgi (RSP_2736): Glucose-6-phosphate isomerase (EC 5.3.1.9).
- mdh. Site: TGCCTTTAGCGCAAACATCT at -70 (score 5). Genes: mdh (RSP_0968): Malate dehydrogenase (EC 1.1.1.37).
- pckA. Sites: CGGAGGTTGCGCCAACCTGT at -188 (score 3.9); CGCTGGTTGCGCTAACGTCT at -168 (score 5.2). Genes: pckA (RSP_1680): Phosphoenolpyruvate carboxykinase (EC 4.1.1.49).
- atpH-atpA-atpG-atpD-atpC. Site: CGATGTTAGCGGCACCATCG at -288 (score 4.8). Genes: atpH (RSP_2296): ATP synthase delta chain (EC 3.6.3.14); atpA (RSP_2297): ATP synthase alpha chain (EC 3.6.3.14); atpG (RSP_2298): ATP synthase gamma chain (EC 3.6.3.14); atpD (RSP_2299): ATP synthase beta chain (EC 3.6.3.14); atpC (RSP_2300): ATP synthase epsilon chain (EC 3.6.3.14).
- fba. Site: CCAAGTTAGCGCGAACAACA at -79 (score 4.9). Genes: fba (RSP_4045): Fructose-bisphosphate aldolase class I (EC 4.1.2.13).
- cceR. Site: GGCCGTTATCGCTAACATGG at -98 (score 5.5). Genes: cceR (RSP_1663): Transcriptional regulator for central carbohydrate metabolism, LacI family.
- eda. Site: GCTAGTTAGCGCTAACAAAC at -2160 (score 5.5). Genes: eda (RSP_2645): 2-dehydro-3-deoxyphosphogluconate aldolase (EC 4.1.2.14).
- sdhC-sdhD-sdhA-RSP_0977-RSP_0978-sdhB. Site: GCATGATTGCGCAAACATGT at -189 (score 5.1). Genes: sdhC (RSP_0974): Succinate dehydrogenase cytochrome b-556 subunit; sdhD (RSP_0975): succinate dehydrogenase, cytochrome b subunit; sdhA (RSP_0976): Succinate dehydrogenase flavoprotein subunit (EC 1.3.99.1); RSP_0977: hypothetical protein; RSP_0978: hypothetical protein; sdhB (RSP_0979): Succinate dehydrogenase iron-sulfur protein (EC 1.3.99.1).

Biological process: Central carbohydrate metabolism
Effector: 6-phosphogluconate
Regulator family: LacI
Regulator locus tag: RSP_1663
Regulog: CceR (GapR) - Rhodobacterales
